(Indol-3-yl)acetyl-L-aspartate
KEGG compound C22224

Properties
- Formula: C14H14N2O5
- Exact mass: 290.0903
- Mol weight: 290.27

Reactions
- (Indol-3-yl)acetyl-L-aspartate + H2O <=> Indole-3-acetate + L-Aspartate (R12513, EC 3.5.1.134)

Cross-references
- CAS: 2456-73-7
- PubChem: 405226415
- PDB-CCD: IAD[PDBj]
